# 5,10-methenyltetrahydrofolate 5-hydrolase (decyclizing)
KEGG reaction R01655

Equation:
5,10-Methenyltetrahydrofolate + H2O <=> 10-Formyltetrahydrofolate + H+

Compounds:
- H2O (C00001, H2O)
- H+ (C00080, H)
- 10-Formyltetrahydrofolate (C00234, C20H23N7O7)
- 5,10-Methenyltetrahydrofolate (C00445, C20H22N7O6)

Substrate-product pairs:
- 10-Formyltetrahydrofolate / 5,10-Methenyltetrahydrofolate (RC00578)

Pathways:
- One carbon pool by folate (map00670)
- Other carbon fixation pathways (map00720)
- Metabolic pathways (map01100)
- Microbial metabolism in diverse environments (map01120)
- Carbon metabolism (map01200)
- Biosynthesis of cofactors (map01240)

Modules:
- C1-unit interconversion, prokaryotes (M00140)
- C1-unit interconversion, eukaryotes (M00141)
- Reductive acetyl-CoA pathway (Wood-Ljungdahl pathway) (M00377)

Enzymes:
- methenyltetrahydrofolate cyclohydrolase (EC 3.5.4.9)

Orthologs:
- methylenetetrahydrofolate dehydrogenase (NADP+) / methenyltetrahydrofolate cyclohydrolase / formyltetrahydrofolate synthetase (MTHFD, K00288): human MTHFD1; budding yeast MIS1, ADE3
- methylenetetrahydrofolate dehydrogenase (NADP+) / methenyltetrahydrofolate cyclohydrolase (folD, K01491): Arabidopsis AT2G38660, AT3G12290, AT4G00600, EMB3127; E. coli folD
- methenyltetrahydrofolate cyclohydrolase (fchA, K01500)
- methylenetetrahydrofolate dehydrogenase(NAD+) / 5,10-methenyltetrahydrofolate cyclohydrolase (MTHFD2, K13403): human MTHFD2, MTHFD2L

Cross-references:
- RHEA: 23703
